One lipid class (a kind of Ganglioside GP1c alpha), from SwissLipids.
SMILES: [C@]1(O[C@]([C@@H]([C@H](C1)O)NC(C)=O)([C@@H]([C@H](O)CO)O)[H])(O[C@H]2[C@H]([C@H](O[C@H]([C@@H]2O)O[C@@H]3[C@H]([C@H](O[C@@H]4[C@H](O[C@]5(O[C@]([C@@H]([C@H](C5)O)NC(C)=O)([C@@H]([C@H](O[C@]6(O[C@]([C@@H]([C@H](C6)O)NC(C)=O)([C@@H]([C@@H](CO)O[C@]7(O[C@]([C@@H]([C@H](C7)O)NC(C)=O)([C@@H]([C@@H](CO)O)O)[H])C(=O)[O-])O)[H])C(=O)[O-])CO)O)[H])C([O-])=O)[C@H]([C@H](O[C@@H]8[C@H](O[C@@H](OC[C@@H]([C@@H](CCCCCCCCCCCCCCC)O)NC(=O)*)[C@@H]([C@H]8O)O)CO)O[C@@H]4CO)O)O[C@H](CO[C@]9(O[C@]([C@@H]([C@H](C9)O)NC(C)=O)([C@@H]([C@@H](CO)O)O)[H])C(=O)[O-])[C@@H]3O)NC(C)=O)CO)O)C([O-])=O

Name of this entry: Ganglioside GP1c alpha(d18:0).